Reaction: (24R)-1alpha,24,25-Trihydroxyvitamin D2 [side 1] = (24R)-1alpha,24,25-Trihydroxyvitamin D2 [side 2]
Mass and charge balanced. Transport between compartments.

The same reaction in each source database:
- BiGG: 1-alpha,24R,25-Trihydroxyvitamin D2 [model boundary] = 1-alpha,24R,25-Trihydroxyvitamin D2 [mitochondrion]

Names: DM 1a2425thvitd2

Source identifiers: BiGG DM_1a2425thvitd2_m
MetaNetX MNXR155853
